Zbtb33 (zinc finger and BTB domain containing 33)
Mus musculus, TRRUST v2

Content: regulatory links found by sentence-based text mining and checked by hand

Activated targets (1):
- Rapsn (receptor-associated protein of the synapse): PMID 15282317, 15564377

Repressed targets (5):
- Bcl6 (B cell leukemia/lymphoma 6): PMID 24269670
- Ctnnb1 (catenin beta 1): PMID 20303951
- Mmp7 (matrix metallopeptidase 7): PMID 15564377, 15817151
- Wnt11 (WNT family member 11): PMID 15564377
- Zbtb35 (zinc finger and BTB domain containing 35): PMID 20303951
